1,2-di-(9Z-octadecenoyl)-sn-glycero-3-phospho-(1'-sn-glycerol) (cpd29059) in ModelSEED biochemistry

formula C42H78O10P, charge -1, mass 774.046; SMILES CCCCCCCC/C=C\CCCCCCCC(=O)OC[C@H](COP(=O)([O-])OC[C@@H](O)CO)OC(=O)CCCCCCC/C=C\CCCCCCCC; InChIKey DSNRWDQKZIEDDB-SQYFZQSCSA-M

Synonyms: (2R)-2,3-bis[(9Z)-octadec-9-enoyloxy]propyl (2S)-2,3-dihydroxypropyl phosphate; 1,2-di-(9Z)-octadecenoyl-sn-glycero-3-phospho-(1'-sn-glycerol)(1-); 1,2-di-(9Z)-octadecenoyl-sn-glycero-3-phosphoglycerol(1-); 1,2-dioleoyl-sn-3-phosphatidylglycerol(1-); 1,2-dioleoyl-sn-glycero-3-phosphoglycerol(1-); 18:1(9Z)-18:1(9Z)-PG; PG(18:1(9Z)/18:1(9Z)); PG(18:1(omega-9)/18:1(omega-9))(1-)

ChEBI 75163

Formed in:
- Oleoyl-CoA + 1-(9Z-octadecenoyl)-sn-glycero-3-phospho-(1'-sn-glycerol) <=> CoA + 1,2-di-(9Z-octadecenoyl)-sn-glycero-3-phospho-(1'-sn-glycerol) (rxn50696)
- H2O + 1,2-di-(9Z-octadecenoyl)-sn-glycero-3-phospho-(1'-sn-glycerol-3'-phosphate) => Phosphate + 1,2-di-(9Z-octadecenoyl)-sn-glycero-3-phospho-(1'-sn-glycerol) (rxn51526)
Consumed in:
- H2O + 1,2-di-(9Z-octadecenoyl)-sn-glycero-3-phospho-(1'-sn-glycerol) => H+ + Oleate + 1-(9Z-octadecenoyl)-sn-glycero-3-phospho-(1'-sn-glycerol) (rxn51323)
- 1,2-di-(9Z-octadecenoyl)-sn-glycero-3-phospho-(1'-sn-glycerol) + 1-nonadecanoyl-sn-glycero-3-phosphocholine <=> 1-(9Z-octadecenoyl)-sn-glycero-3-phospho-(1'-sn-glycerol) + 1-nonadecanoyl-2-(9Z-octadecenoyl)-sn-glycero-3-phosphocholine (rxn56334)